Ortholog: mitochondrial import inner membrane translocase subunit TIM23
KEGG ortholog K17806
Symbol: PAM17, TIM23

Functional classification:
  KEGG Orthology (KO) > Brite Hierarchies > Protein families: genetic information processing > Mitochondrial biogenesis
  Mitochondrial biogenesis > Mitochondrial protein import machinery > Matrix > MMC/PAM proteins

Genes in model organisms:
  Saccharomyces cerevisiae (budding yeast): PAM17
  Schizosaccharomyces pombe (fission yeast): pam17

References:
  van der Laan M et al. Pam17 is required for architecture and translocation activity of the mitochondrial protein import motor. Mol Cell Biol 25:7449-58 (2005) doi:10.1128/MCB.25.17.7449-7458.2005
